A compound

## Properties
* Formula: C27H39N3O2
* Exact mass: 437.3042
* Mol weight: 437.6175
* Sequence: 0 Val  1 Trp
* Type: NRP
* Organism: Lyngbya majuscula
* Gene: 0-1 LtxA [UP:Q5V8A8]

## Classification
* Natural toxins > Cyanotoxins > Alkaloids > Others

This compound is Lyngbyatoxin.
KEGG compound C15720
Also called: Lyngbyatoxin A

## Comment
* 0 Val is modified by N-methyl. (i.e. N-Methylvalin, MeVal)

## Cross-references
* CAS: 70497-14-2
* PubChem: 47205046
* ChEBI: 80050
* NIKKAJI: J147.589D
